L-proline degradation

Organism: Arabidopsis thaliana
Source: AraCyc 15.0

Identifier: PROUT-PWY
Synonyms: L-proline utilization
Pathway class: L-proline Degradation
Linked pathways: L-glutamate -> L-glutamate degradation I
Key reactions: RXN-14903
Evidence: experimental
References: PMID 6305659

Summary:
L-proline can be catabolized to L-glutamate by the action of two enzymatic activities: EC 1.5.99.8, proline dehydrogenase (PDH) (sometimes referred to as proline oxidase) and EC 1.2.1.88, L-glutamate γ-semialdehyde dehydrogenase (previously known as Δ-pyrroline-5-carboxylate dehydrogenase, or P5CDH).

Whereas in eukaryotes PDH and P5CDH are encoded by two different genes, in most bacteria, including enteric bacteria [PMID 6270100, 6270101], Rhodobacter capsulatus [PMID 7592417], Bradyrhizobium japonicum [PMID 8572700], Photobacterium leiognathi leiognathi [PMID 8645272], Agrobacterium tumefaciens [PMID 8971722], and Sinorhizobium meliloti Rm2011 [PMID 10715000], both steps are catalyzed by a single polypeptide encoded by the putA gene. The enzyme is highly conserved among different microorganisms, but its genetic organization and control of expression are highly divergent [PMID 10715000].

Saccharomyces cerevisiae is able to utilize proline as a sole nitrogen source. L-proline is catabolized within the mitochondrial matrix. Since both enzymes are encoded in the nucleus and synthesized in the cytoplasm, they are imported into the mitochondria before they become active [PMID 387737, 6358862].

L-proline can serve as a total source of carbon and energy or of nitrogen for Escherichia coli. In the two steps (both of which are catalyzed by a product of putA) shown here, proline is converted to L-glutamate, which is further degraded to 2-oxoglutarate, an intermediate of the TCA cycle I (prokaryotic). Curiously, L-glutamate, the product of L-proline degradation, cannot itself serve as a total source of carbon and energy for Escherichia coli because L-glutamate transport supplies exogenous L-glutamate at an inadequate rate. 

The pathway is shown here in three steps because L-glutamate-5-semialdehyde is an intermediate between (S)-1-pyrroline-5-carboxylate and L-glutamate. The hydrolysis of (S)-1-pyrroline-5-carboxylate to L-glutamate-5-semialdehyde occurs spontaneously.

In addition to serving as a building block of proteins, L-proline acts as an osmotic protectant. Consistent with this role, high osmolarity inhibits L-proline degradation.

Reaction steps:
1. an electron-transfer quinone + L-proline [in] => an electron-transfer quinol + H+ [in] + (S)-1-pyrroline-5-carboxylate [in] (EC 1.5.5.2; RXN-14903)
   enzyme: AT5G38710.1, encoded by AT5G38710.1; evidence: computational
   enzyme: proline dehydrogenase, encoded by AT3G30775.1; evidence: experimental, PMID 8776899
   enzyme: AT3G30775.1, encoded by AT3G30775.1; evidence: computational
   enzyme: proline dehydrogenase, encoded by AT5G38710.1; evidence: computational, experimental, PMID 20403182
2. H+ + H2O + (S)-1-pyrroline-5-carboxylate <=> L-glutamate-5-semialdehyde (SPONTPRO-RXN; spontaneous)
   part of the overall reaction (S)-1-pyrroline-5-carboxylate + NAD+ + 2 H2O => H+ + L-glutamate + NADH
   enzyme: 1-pyrroline-5-carboxylate dehydrogenase, encoded by AT5G62530.1; located in mitochondrion; evidence: computational
3. L-glutamate-5-semialdehyde + H2O + NAD+ => L-glutamate + NADH + 2 H+ (EC 1.2.1.88; RXN-14116)
   enzyme: 1-pyrroline-5-carboxylate dehydrogenase, encoded by AT5G62530.1; located in mitochondrion; evidence: experimental, PMID 15548746
   enzyme: 1-pyrroline-5-carboxylate dehydrogenase, encoded by AT5G62530.1; located in mitochondrion; evidence: computational

Genes (3): AT5G38710, ERD5, ALDH12A1
